Curated chemical-gene interactions, Comparative Toxicogenomics Database (part 15 of 37)
Organism: Rattus norvegicus

- [the compound co-treated with bisphenol F co-treated with bisphenol S] results in increased expression of EPHX1 mRNA (PMID 36041667)
- [the compound co-treated with Estradiol] results in decreased expression of EPHX1 mRNA (PMID 26496021)
- [the compound co-treated with tributyltin] results in increased expression of EPM2AIP1 mRNA (PMID 31129395)
- [the compound co-treated with bisphenol F co-treated with bisphenol S] results in decreased expression of EPN2 mRNA (PMID 36041667)
- [the compound co-treated with Diethylhexyl Phthalate co-treated with Dibutyl Phthalate] affects the methylation of EPS8L3 promoter (PMID 23359474)
- [the compound co-treated with Estradiol] results in increased expression of ERAP1 mRNA (PMID 26496021)
- [the compound co-treated with enzacamene co-treated with octylmethoxycinnamate co-treated with butylparaben co-treated with Androgen Antagonists co-treated with Acetaminophen] results in decreased expression of ERBB2 mRNA (PMID 25607892)
- ERBB2 protein results in increased susceptibility to the compound (PMID 38892447)
- [the compound co-treated with enzacamene co-treated with octylmethoxycinnamate co-treated with butylparaben co-treated with Androgen Antagonists co-treated with Acetaminophen] results in decreased expression of ERBB3 mRNA (PMID 25607892)
- [the compound co-treated with enzacamene co-treated with octylmethoxycinnamate co-treated with butylparaben] results in decreased expression of ERBB3 mRNA (PMID 25607892)
- [the compound co-treated with enzacamene co-treated with octylmethoxycinnamate co-treated with butylparaben] affects the expression of ERBB4 mRNA (PMID 25607892)
- [the compound co-treated with enzacamene co-treated with octylmethoxycinnamate co-treated with butylparaben co-treated with Androgen Antagonists co-treated with Acetaminophen] results in decreased expression of ERBB4 mRNA (PMID 25607892)
- [the compound co-treated with enzacamene co-treated with octylmethoxycinnamate co-treated with butylparaben co-treated with Androgen Antagonists co-treated with Acetaminophen] results in increased expression of ERBB4 mRNA (PMID 25607892)
- [the compound co-treated with enzacamene co-treated with octylmethoxycinnamate co-treated with butylparaben] results in decreased expression of ERBB4 mRNA (PMID 25607892)
- [the compound co-treated with bisphenol F co-treated with bisphenol S] results in increased expression of ERBIN mRNA (PMID 36041667)
- [the compound co-treated with bisphenol F co-treated with bisphenol S] results in decreased expression of ERCC2 mRNA (PMID 36041667)
- [the compound co-treated with bisphenol F co-treated with bisphenol S] results in decreased expression of ERF mRNA (PMID 36041667)
- [the compound co-treated with tributyltin] results in decreased expression of ERG mRNA (PMID 31129395)
- [the compound co-treated with Estradiol] results in increased expression of ERG28 mRNA (PMID 26496021)
- [the compound co-treated with bisphenol F co-treated with bisphenol S] results in increased expression of ERGIC1 mRNA (PMID 36041667)
- [the compound co-treated with tributyltin] results in decreased expression of ERMARD mRNA (PMID 31129395)
- 18alpha-glycyrrhetinic acid inhibits the reaction [the compound results in increased expression of ERN1 mRNA] (PMID 35699857)
- [the compound co-treated with Estradiol] results in increased expression of ERN2 mRNA (PMID 26496021)
- [the compound co-treated with bisphenol F co-treated with bisphenol S] results in decreased expression of ERO1A mRNA (PMID 36041667)
- [the compound co-treated with Genistein] results in increased methylation of ERP27 gene (PMID 28505145)
- [the compound co-treated with bisphenol F co-treated with bisphenol S] results in decreased expression of ERP29 mRNA (PMID 36041667)
- the compound binds to and results in decreased activity of ESR1 protein (PMID 15348454)
- [the compound co-treated with Diethylhexyl Phthalate co-treated with Diethylnitrosamine] results in increased expression of ESR1 mRNA (PMID 36608567)
- [the compound co-treated with Diethylhexyl Phthalate co-treated with Diethylnitrosamine] results in increased expression of ESR1 protein (PMID 36608567)
- [the compound co-treated with Diethylhexyl Phthalate] promotes the reaction [[Diethylnitrosamine co-treated with Methylnitrosourea co-treated with diisopropanolnitrosamine] results in increased expression of ESR1 mRNA] (PMID 34186418)
- [the compound co-treated with Diethylhexyl Phthalate] promotes the reaction [[Diethylnitrosamine co-treated with Methylnitrosourea co-treated with diisopropanolnitrosamine] results in increased expression of ESR1 protein] (PMID 34186418)
- [the compound co-treated with Diethylhexyl Phthalate] results in increased expression of ESR1 mRNA (PMID 34186418)
- [the compound co-treated with Diethylhexyl Phthalate] results in increased expression of ESR1 protein (PMID 34186418)
- [the compound co-treated with Diethylnitrosamine co-treated with Methylnitrosourea co-treated with diisopropanolnitrosamine] results in increased expression of ESR1 mRNA (PMID 34186418)
- [the compound co-treated with Diethylnitrosamine co-treated with Methylnitrosourea co-treated with diisopropanolnitrosamine] results in increased expression of ESR1 protein (PMID 34186418)
- [the compound co-treated with Diethylnitrosamine] results in increased expression of ESR1 mRNA (PMID 36608567)
- [the compound co-treated with Diethylnitrosamine] results in increased expression of ESR1 protein (PMID 36608567)
- [the compound co-treated with diisopropanolnitrosamine co-treated with Potassium Iodide] results in increased expression of ESR1 protein (PMID 29050248)
- [the compound co-treated with diisopropanolnitrosamine] results in increased expression of ESR1 protein (PMID 29050248)
- the compound inhibits the reaction [Diethylhexyl Phthalate results in increased expression of ESR1 mRNA] (PMID 32681327)
- the compound inhibits the reaction [Diethylhexyl Phthalate results in increased expression of ESR1 protein] (PMID 32681327)
- the compound inhibits the reaction [Estradiol binds to ESR1 protein] (PMID 10580743, 15204698)
- the compound inhibits the reaction [[Estradiol co-treated with Progesterone] results in increased expression of ESR1 protein] (PMID 18653720)
- the compound promotes the reaction [Fructose results in decreased expression of ESR1 protein] (PMID 31661889)
- the compound results in decreased phosphorylation of and affects the localization of ESR1 protein (PMID 25074486)
- cyanidin-3-O-beta-glucopyranoside inhibits the reaction [the compound binds to ESR1 protein] (PMID 37105472)
- ESR1 protein results in decreased susceptibility to [the compound co-treated with ESR2 protein] (PMID 22166976)
- Fructose promotes the reaction [the compound results in decreased expression of ESR1 protein] (PMID 31661889)
- Fulvestrant inhibits the reaction [the compound affects the expression of ESR1 mRNA] (PMID 25074486)
- Fulvestrant inhibits the reaction [the compound affects the expression of ESR1 protein] (PMID 25074486)
- Fulvestrant inhibits the reaction [the compound results in decreased phosphorylation of and affects the localization of ESR1 protein] (PMID 25074486)
- indole-3-carbinol inhibits the reaction [the compound results in increased expression of ESR1 protein] (PMID 24257414)
- protocatechuic acid inhibits the reaction [the compound binds to ESR1 protein] (PMID 37105472)
- [Sodium Selenite results in increased abundance of Selenium] inhibits the reaction [the compound results in increased expression of ESR1 mRNA] (PMID 30526071)
- [the compound co-treated with Diethylhexyl Phthalate] promotes the reaction [Diethylnitrosamine results in increased expression of ESR2 mRNA] (PMID 36608567)
- [the compound co-treated with Diethylhexyl Phthalate] promotes the reaction [Diethylnitrosamine results in increased expression of ESR2 protein] (PMID 36608567)
- [the compound co-treated with Diethylnitrosamine] results in increased expression of ESR2 protein (PMID 36608567)
- [the compound co-treated with Estradiol co-treated with Triiodothyronine] results in increased expression of ESR2 mRNA (PMID 27338438)
- [the compound co-treated with Genistein] results in decreased expression of ESR2 protein (PMID 24884420)
- [the compound co-treated with Zearalenone co-treated with Arsenic co-treated with enzacamene co-treated with Estradiol co-treated with Triiodothyronine] results in decreased expression of ESR2 mRNA (PMID 27338438)
- [the compound co-treated with Zearalenone co-treated with Arsenic co-treated with enzacamene] results in increased expression of ESR2 mRNA (PMID 27338438)
- the compound inhibits the reaction [Estradiol binds to ESR2 protein alternative form] (PMID 9492041)
- the compound promotes the reaction [[Diethylhexyl Phthalate co-treated with Diethylnitrosamine] results in increased expression of ESR2 protein] (PMID 36608567)
- the compound promotes the reaction [Diethylnitrosamine results in increased expression of ESR2 mRNA] (PMID 36608567)
- [the compound results in increased susceptibility to [Estradiol co-treated with Triiodothyronine]] which results in increased expression of ESR2 mRNA (PMID 27338438)
- cyanidin-3-O-beta-glucopyranoside inhibits the reaction [the compound binds to ESR2 protein] (PMID 37105472)
- ESR2 protein affects the reaction [the compound results in decreased expression of TGFB1 mRNA] (PMID 34097993)
- ESR2 protein affects the reaction [the compound results in increased expression of HDAC5 mRNA] (PMID 34097993)
- ESR2 protein results in increased susceptibility to the compound (PMID 24140712, 24569941)
- [Estradiol co-treated with Triiodothyronine] inhibits the reaction [the compound results in decreased expression of ESR2 mRNA] (PMID 27338438)
- [Gonadotropins, Equine co-treated with the compound] results in increased expression of ESR2 protein (PMID 28648634)
- protocatechuic acid inhibits the reaction [the compound binds to ESR2 protein] (PMID 37105472)
- [the compound co-treated with bisphenol F co-treated with bisphenol S] results in decreased expression of ESRRA mRNA (PMID 36041667)
- [the compound co-treated with Diethylhexyl Phthalate co-treated with Dibutyl Phthalate] affects the methylation of ESRRA promoter (PMID 23359474)
- [the compound co-treated with Estradiol] results in increased expression of ESRRB mRNA (PMID 26496021)
- afimoxifene inhibits the reaction [the compound binds to and results in increased activity of ESRRG protein] (PMID 23645310)
- the compound binds to and results in increased activity of ESRRG protein (PMID 23645310)
- [the compound co-treated with Estradiol] results in decreased expression of ESRRG mRNA (PMID 26496021)
- the compound inhibits the reaction [Dietary Fats results in increased expression of ESRRG mRNA] (PMID 30580332)
- ESRRG protein results in increased susceptibility to the compound (PMID 22281313)
- [the compound co-treated with tributyltin] results in increased expression of ETFBKMT mRNA (PMID 31129395)
- [the compound co-treated with tributyltin] results in increased expression of ETFDH mRNA (PMID 31129395)
- [the compound co-treated with Estradiol] results in increased expression of ETL4 mRNA (PMID 26496021)
- [the compound co-treated with Genistein] results in increased methylation of ETNK2 gene (PMID 28505145)
- [the compound co-treated with Estradiol] results in decreased expression of EVA1C mRNA (PMID 26496021)
- [the compound co-treated with tributyltin] results in decreased expression of EVA1C mRNA (PMID 31129395)
- [the compound co-treated with bisphenol F co-treated with bisphenol S] results in increased expression of EVL mRNA (PMID 36041667)
- [the compound co-treated with Testosterone] results in increased expression of EXD1 mRNA (PMID 26496021)
- [the compound co-treated with Testosterone] results in decreased expression of EXD2 mRNA (PMID 26496021)
- [the compound co-treated with tributyltin] results in increased expression of EXD2 mRNA (PMID 31129395)
- [the compound co-treated with tributyltin] results in increased expression of EXO1 mRNA (PMID 31129395)
- [the compound co-treated with Testosterone] results in decreased expression of EXO5 mRNA (PMID 26496021)
- [the compound co-treated with Genistein] results in increased methylation of EXOC1 gene (PMID 28505145)
- [the compound co-treated with Estradiol] results in increased expression of EXOC3L1 mRNA (PMID 26496021)
- [the compound co-treated with bisphenol F co-treated with bisphenol S] results in decreased expression of EXOG mRNA (PMID 36041667)
- [the compound co-treated with Estradiol] results in decreased expression of EXOSC2 mRNA (PMID 26496021)
- [the compound co-treated with tributyltin] results in increased expression of EXOSC3 mRNA (PMID 31129395)
- [the compound co-treated with bisphenol F co-treated with bisphenol S] results in decreased expression of EXOSC5 mRNA (PMID 36041667)
- [the compound co-treated with bisphenol F co-treated with bisphenol S] results in decreased expression of EXOSC8 mRNA (PMID 36041667)
- [the compound co-treated with Estradiol] results in increased expression of EYA2 mRNA (PMID 26496021)
- [the compound co-treated with Testosterone] results in decreased expression of EYA4 mRNA (PMID 26496021)
- [the compound co-treated with Estradiol] results in increased expression of EZH2 mRNA (PMID 25088689)
- [the compound co-treated with Estradiol] results in increased expression of EZH2 protein (PMID 25088689)
- [Fructose co-treated with the compound] results in increased expression of EZR protein (PMID 26930160)
- [the compound co-treated with Genistein] results in increased methylation of F8A1 gene (PMID 28505145)
- [the compound co-treated with bisphenol F co-treated with bisphenol S] results in increased expression of FABP3 mRNA (PMID 36041667)
- [Fructose co-treated with the compound] results in increased expression of FABP3 protein (PMID 26930160)
- [Fructose co-treated with the compound] results in increased expression of FABP4 protein (PMID 26930160)
- [the compound co-treated with bisphenol F co-treated with bisphenol S] results in increased expression of FABP7 mRNA (PMID 36041667)
- [the compound co-treated with bisphenol F co-treated with bisphenol S] results in decreased expression of FADD mRNA (PMID 36041667)
- [the compound co-treated with bisphenol F co-treated with bisphenol S] results in increased expression of FADS1 mRNA (PMID 36041667)
- [the compound co-treated with bisphenol F co-treated with bisphenol S] results in increased expression of FAF1 mRNA (PMID 36041667)
- [the compound co-treated with Diethylhexyl Phthalate co-treated with Dibutyl Phthalate] affects the methylation of FAH promoter (PMID 23359474)
- [the compound co-treated with Testosterone] results in decreased expression of FAM107B mRNA (PMID 26496021)
- [the compound co-treated with Testosterone] results in decreased expression of FAM115E mRNA (PMID 26496021)
- [the compound co-treated with tributyltin] results in increased expression of FAM117A mRNA (PMID 31129395)
- [the compound co-treated with Estradiol] results in increased expression of FAM118B mRNA (PMID 26496021)
- [the compound co-treated with bisphenol F co-treated with bisphenol S] results in increased expression of FAM120A mRNA (PMID 36041667)
- [the compound co-treated with tributyltin] results in decreased expression of FAM131B mRNA (PMID 31129395)
- [the compound co-treated with Testosterone] results in decreased expression of FAM13A mRNA (PMID 26496021)
- [the compound co-treated with Estradiol] results in increased expression of FAM161A mRNA (PMID 26496021)
- [the compound co-treated with bisphenol F co-treated with bisphenol S] results in increased expression of FAM162A mRNA (PMID 36041667)
- [the compound co-treated with Estradiol] results in decreased expression of FAM169A mRNA (PMID 26496021)
- [the compound co-treated with bisphenol F co-treated with bisphenol S] results in decreased expression of FAM174A mRNA (PMID 36041667)
- [the compound co-treated with Estradiol] results in decreased expression of FAM184A mRNA (PMID 26496021)
- [the compound co-treated with bisphenol F co-treated with bisphenol S] results in decreased expression of FAM193B mRNA (PMID 36041667)
- [the compound co-treated with tributyltin] results in decreased expression of FAM209 mRNA (PMID 31129395)
- [the compound co-treated with Genistein] results in increased methylation of FAM20A gene (PMID 28505145)
- [the compound co-treated with bisphenol F co-treated with bisphenol S] results in decreased expression of FAM20B mRNA (PMID 36041667)
- [the compound co-treated with tributyltin] results in increased expression of FAM227A mRNA (PMID 31129395)
- [the compound co-treated with Testosterone] results in increased expression of FAM234B mRNA (PMID 26496021)
- [the compound co-treated with Genistein] results in increased methylation of FAM241A gene (PMID 28505145)
- [the compound co-treated with Estradiol] results in increased expression of FAM25A mRNA (PMID 26496021)
- [the compound co-treated with Estradiol] results in increased expression of FAM3B mRNA (PMID 26496021)
- [the compound co-treated with tributyltin] results in increased expression of FAM76B mRNA (PMID 31129395)
- [the compound co-treated with Testosterone] results in decreased expression of FAM81A mRNA (PMID 26496021)
- [the compound co-treated with Testosterone] results in increased expression of FAM83D mRNA (PMID 26496021)
- [the compound co-treated with bisphenol F co-treated with bisphenol S] results in decreased expression of FAM83F mRNA (PMID 36041667)
- [the compound co-treated with tributyltin] results in decreased expression of FAM98A mRNA (PMID 31129395)
- Melatonin inhibits the reaction [the compound results in increased expression of FAS protein] (PMID 25454643)
- the compound promotes the reaction [Dietary Fats results in increased expression of FASN mRNA] (PMID 25112833)
- the compound promotes the reaction [Dietary Fats results in increased expression of FASN protein] (PMID 25112833)
- the compound promotes the reaction [Fructose results in increased expression of FASN mRNA] (PMID 31661889)
- the compound promotes the reaction [Fructose results in increased expression of FASN protein] (PMID 31661889)
- cyanidin-3-O-beta-glucopyranoside inhibits the reaction [the compound results in increased expression of FASN mRNA] (PMID 36597173)
- cyanidin-3-O-beta-glucopyranoside inhibits the reaction [the compound results in increased expression of FASN protein] (PMID 36597173)
- Dietary Fats promotes the reaction [the compound results in increased expression of FASN mRNA] (PMID 25112833)
- Dietary Fats promotes the reaction [the compound results in increased expression of FASN protein] (PMID 25112833)
- [the compound co-treated with bisphenol F co-treated with bisphenol S] results in decreased expression of FASTK mRNA (PMID 36041667)
- [the compound co-treated with Diethylhexyl Phthalate co-treated with Dibutyl Phthalate] affects the methylation of FAT1 promoter (PMID 23359474)
- [the compound co-treated with Genistein] results in increased methylation of FAT1 gene (PMID 28505145)
- [the compound co-treated with tributyltin] results in increased expression of FAT4 mRNA (PMID 31129395)
- [the compound co-treated with bisphenol F co-treated with bisphenol S] results in decreased expression of FAXC mRNA (PMID 36041667)
- [the compound co-treated with bisphenol F co-treated with bisphenol S] results in increased expression of FBL mRNA (PMID 36041667)
- [the compound co-treated with bisphenol F co-treated with bisphenol S] results in decreased expression of FBLIM1 mRNA (PMID 36041667)
- [the compound co-treated with bisphenol F co-treated with bisphenol S] results in increased expression of FBLN1 mRNA (PMID 36041667)
- [the compound co-treated with Genistein] results in decreased methylation of FBN2 gene (PMID 28505145)
- [the compound co-treated with Genistein] results in increased methylation of FBN2 gene (PMID 28505145)
- [the compound co-treated with Testosterone] results in increased expression of FBP2 mRNA (PMID 26496021)
- [the compound co-treated with bisphenol F co-treated with bisphenol S] results in increased expression of FBRSL1 mRNA (PMID 36041667)
- [the compound co-treated with bisphenol F co-treated with bisphenol S] results in decreased expression of FBXL22 mRNA (PMID 36041667)
- [the compound co-treated with bisphenol F co-treated with bisphenol S] results in increased expression of FBXL3 mRNA (PMID 36041667)
- [the compound co-treated with tributyltin] results in increased expression of FBXL4 mRNA (PMID 31129395)
- [the compound co-treated with Diethylhexyl Phthalate co-treated with Dibutyl Phthalate] affects the methylation of FBXL8 promoter (PMID 23359474)
- [the compound co-treated with bisphenol F co-treated with bisphenol S] results in increased expression of FBXO10 mRNA (PMID 36041667)
- [the compound co-treated with Diethylhexyl Phthalate co-treated with Dibutyl Phthalate] affects the methylation of FBXO2 promoter (PMID 23359474)
- [the compound co-treated with Estradiol] results in decreased expression of FBXO3 mRNA (PMID 26496021)
- [the compound co-treated with bisphenol F co-treated with bisphenol S] results in decreased expression of FBXO31 mRNA (PMID 36041667)
- [the compound co-treated with Estradiol] results in increased expression of FBXO36 mRNA (PMID 26496021)
- [the compound co-treated with Genistein] results in increased methylation of FBXO42 gene (PMID 28505145)
- [the compound co-treated with bisphenol F co-treated with bisphenol S] results in decreased expression of FBXO7 mRNA (PMID 36041667)
- [the compound co-treated with tributyltin] results in increased expression of FBXW17 mRNA (PMID 31129395)
- [the compound co-treated with bisphenol F co-treated with bisphenol S] results in decreased expression of FBXW2 mRNA (PMID 36041667)
- [the compound co-treated with bisphenol F co-treated with bisphenol S] results in increased expression of FBXW5 mRNA (PMID 36041667)
- [the compound co-treated with bisphenol F co-treated with bisphenol S] results in decreased expression of FBXW7 mRNA (PMID 36041667)
- [the compound co-treated with bisphenol F co-treated with bisphenol S] results in increased expression of FCER1G mRNA (PMID 36041667)
- [the compound co-treated with Estradiol] results in decreased expression of FCGBPL1 mRNA (PMID 26496021)
- [the compound co-treated with Testosterone] results in decreased expression of FCGBPL1 mRNA (PMID 26496021)
- [the compound co-treated with Diethylhexyl Phthalate co-treated with Dibutyl Phthalate] affects the methylation of FCGR2A promoter (PMID 23359474)
- [the compound co-treated with bisphenol F co-treated with bisphenol S] results in decreased expression of FCHO1 mRNA (PMID 36041667)
- [the compound co-treated with Genistein] results in increased methylation of FCNB gene (PMID 28505145)
- [the compound co-treated with bisphenol F co-treated with bisphenol S] results in decreased expression of FERMT2 mRNA (PMID 36041667)
- [the compound co-treated with Estradiol] results in decreased expression of FGF1 mRNA (PMID 26496021)
- [the compound co-treated with Diethylhexyl Phthalate co-treated with Dibutyl Phthalate] affects the methylation of FGF15 promoter (PMID 23359474)
- [the compound co-treated with enzacamene co-treated with octylmethoxycinnamate co-treated with butylparaben] results in decreased expression of FGFR1 mRNA (PMID 25607892)
- [the compound co-treated with enzacamene co-treated with octylmethoxycinnamate co-treated with butylparaben] results in decreased expression of FGFR2 mRNA (PMID 25607892)
- [the compound co-treated with Estradiol] results in decreased expression of FGG mRNA (PMID 26496021)
- [the compound co-treated with bisphenol F co-treated with bisphenol S] results in decreased expression of FH mRNA (PMID 36041667)
- [the compound co-treated with tributyltin] results in decreased expression of FHIP1A mRNA (PMID 31129395)
- [the compound co-treated with bisphenol F co-treated with bisphenol S] results in increased expression of FHIP2A mRNA (PMID 36041667)
- [the compound co-treated with Estradiol] results in increased expression of FHL2 mRNA (PMID 26496021)
- [Fructose co-treated with the compound] results in decreased expression of FHL2 protein (PMID 26930160)
- [the compound co-treated with tributyltin] results in increased expression of FHOD1 mRNA (PMID 31129395)
- [the compound co-treated with bisphenol F co-treated with bisphenol S] results in increased expression of FIG4 mRNA (PMID 36041667)
- [the compound co-treated with Genistein] results in increased methylation of FIG4 gene (PMID 28505145)
- [the compound co-treated with Genistein] results in decreased methylation of FIGN gene (PMID 28505145)
- [the compound co-treated with Genistein] results in increased methylation of FIGN gene (PMID 28505145)
- [the compound co-treated with bisphenol F co-treated with bisphenol S] results in decreased expression of FIS1 mRNA (PMID 36041667)
- [the compound co-treated with Estradiol] results in decreased expression of FKBP11 mRNA (PMID 26496021)
- [the compound co-treated with Estradiol] results in decreased expression of FKBP14 mRNA (PMID 26496021)
- [the compound co-treated with bisphenol F co-treated with bisphenol S] results in increased expression of FKBP1A mRNA (PMID 36041667)
- [the compound co-treated with bisphenol F co-treated with bisphenol S] results in decreased expression of FKBP2 mRNA (PMID 36041667)
- [the compound co-treated with bisphenol F co-treated with bisphenol S] results in decreased expression of FKBPL mRNA (PMID 36041667)
- [the compound co-treated with Testosterone] results in increased expression of FLCN mRNA (PMID 26496021)
- [the compound co-treated with bisphenol F co-treated with bisphenol S] results in increased expression of FLOT1 mRNA (PMID 36041667)
- [the compound co-treated with Estradiol] results in decreased expression of FLOT2 mRNA (PMID 26496021)
- [the compound co-treated with Estradiol] results in increased expression of FLVCR2 mRNA (PMID 26496021)
- [the compound co-treated with bisphenol F co-treated with bisphenol S] results in decreased expression of FMC1 mRNA (PMID 36041667)
- [the compound co-treated with bisphenol F co-treated with bisphenol S] results in increased expression of FMNL1 mRNA (PMID 36041667)
- [the compound co-treated with Estradiol] results in increased expression of FMO5 mRNA (PMID 26496021)
- Phytochemicals inhibits the reaction [the compound results in increased activity of FOS protein] (PMID 22446810)
- [the compound co-treated with Diethylhexyl Phthalate co-treated with Dibutyl Phthalate] affects the methylation of FOXP4 promoter (PMID 23359474)
- [the compound co-treated with bisphenol F co-treated with bisphenol S] results in decreased expression of FOXRED2 mRNA (PMID 36041667)
- [the compound co-treated with Estradiol] results in increased expression of FPR2 mRNA (PMID 26496021)
- [the compound co-treated with bisphenol F co-treated with bisphenol S] results in decreased expression of FRG1 mRNA (PMID 36041667)
- [the compound co-treated with Estradiol] results in increased expression of FRMD3 mRNA (PMID 26496021)
- [the compound co-treated with Estradiol] results in increased expression of FRMD4B mRNA (PMID 26496021)
- [the compound co-treated with bisphenol F co-treated with bisphenol S] results in increased expression of FRRS1L mRNA (PMID 36041667)
- [4-nonylphenol results in increased susceptibility to the compound] which results in increased secretion of FSHB protein (PMID 30228064)
- the compound promotes the reaction [FSHB protein results in increased expression of STAR mRNA] (PMID 28859904)
- Fluvastatin inhibits the reaction [the compound results in decreased expression of FSHB protein] (PMID 35465754)
- Fluvastatin promotes the reaction [taxifolin inhibits the reaction [the compound results in decreased expression of FSHB protein]] (PMID 35465754)
- p-coumaric acid inhibits the reaction [the compound results in decreased expression of FSHB protein] (PMID 38513920)
- Resveratrol inhibits the reaction [the compound analog results in increased expression of FSHB protein] (PMID 33582552)
- taxifolin inhibits the reaction [the compound results in decreased expression of FSHB protein] (PMID 35465754)
- taxifolin promotes the reaction [Fluvastatin inhibits the reaction [the compound results in decreased expression of FSHB protein]] (PMID 35465754)
- [the compound co-treated with tributyltin] results in increased expression of FSHR protein (PMID 31129395)
- the compound promotes the reaction [Gonadotropins, Equine results in increased expression of FSHR mRNA] (PMID 28648634)
- Sodium Selenite inhibits the reaction [the compound results in increased expression of FSTL1 protein] (PMID 28285737)
- [the compound co-treated with bisphenol F co-treated with bisphenol S] results in increased expression of FTH1 mRNA (PMID 36041667)
- [the compound co-treated with Testosterone] results in increased expression of FTL1L5 mRNA (PMID 26496021)
- [Dietary Fats co-treated with the compound] results in increased expression of FTO mRNA (PMID 35945320)
- [Dietary Fats co-treated with the compound] results in increased expression of FTO protein (PMID 35945320)
- [the compound co-treated with Estradiol] results in decreased expression of FUBP3 mRNA (PMID 26496021)
- [the compound co-treated with Testosterone] results in increased expression of FUCA1 mRNA (PMID 26496021)
- [the compound co-treated with Estradiol] results in increased expression of FUCA2 mRNA (PMID 26496021)
- [the compound co-treated with Testosterone] results in increased expression of FUCA2 mRNA (PMID 26496021)
- [the compound co-treated with bisphenol F co-treated with bisphenol S] results in decreased expression of FUS mRNA (PMID 36041667)

Compound: bisphenol A (MeSH C006780)
